GRK-4
Homo sapiens, Phospho.ELM

Substrates and sites (1):
- BDKRB2 (bradykinin receptor B2): S366 CRSEPIQMENSMGTLRTSISV; S373 MENSMGTLRTSISVERQIHKL; S375 NSMGTLRTSISVERQIHKLQD; PMID 11517230
